Carbonylated proteins at erythrocytic stages

Organism: Plasmodium falciparum 3D7
Source: Malaria Parasite Metabolic Pathways (MPMP)

Category: Biochemistry > Post-translational - Single amino acid modification

Roles in the map and the genes that fill them:
- PF3D7_1219000: formin 2
- PF3D7_1117700: GTP-binding nuclear protein RAN/TC4
- PF3D7_1330600
- PF3D7_0619400: cell division cycle protein 48 homologue, putative
- PF3D7_1026800: 40S ribosomal protein S2
- PF3D7_1454400: aminopeptidase P
- PF3D7_0803800: proteasome subunit beta type-4
- PF3D7_0203000: repetitive organellar protein, putative
- PF3D7_0115000: surface-associated interspersed protein 1.3 (SURFIN 1.3)
- PF3D7_0413600: 26S protease regulatory subunit 6B, putative; 26S proteasome AAA-ATPase subunit RPT3
- PF3D7_1311800: M1-family alanyl aminopeptidase
- PF3D7_1444800: fructose-bisphosphate aldolase
- PF3D7_1462800: glyceraldehyde-3-phosphate dehydrogenase
- PF3D7_0922500: phosphoglycerate kinase
- PF3D7_1015900: enolase
- PF3D7_0104200: StAR-related lipid transfer protein
- PF3D7_0818900: PfHsp70-1
- PF3D7_0917900: PfHsp70-2
- PF3D7_1015600: heat shock protein 60
- PF3D7_0708400: heat shock protein 90
- PF3D7_1124700: GrpE protein homolog, mitochondrial, putative
- PF3D7_0827900: protein disulfide isomerase
- PF3D7_1222300: endoplasmin, putative
- PF3D7_1202400: peptidyl-prolyl cis-trans isomerase
- PF3D7_1347500: DNA/RNA-binding protein Alba 4
- PF3D7_0518500: ATP-dependent RNA helicase DDX23, putative
